Pathway figure: Identification of KRT16 as a Target of an Autoantibody Response in Complex Regional Pain Syndrome.
Paper: Identification of KRT16 as a Target of an Autoantibody Response in Complex Regional Pain Syndrome. Maral Tajerian, et al. Exp Neurol. ;287(Pt 1):14-20. PMC5289288, F1
Candidate Homo sapiens genes, from OCR of the figure and alias matching: IGH, F9, NFYA, TPSAB1, GNA12, SERPINA1, ANXA2, AKT2, SERPINB5, ENTPD1, ACTB, SERPINB1, CREB3, AGT, EEF1A1, CTSV, GFAP, HSPD1, PKM, KRT10, ALDOA, KRT15, KRT14, KRT17, TUBB, HLA-DRB1

Caption: (A) Mice were randomly divided to control (C) and tibia fracture/cast (F) groups. 3 weeks after fracture, ipsilateral hindpaw skin protein was extracted and separated by 2-dimensional gel electrophoresis. (B) When probed with fracture and control mouse sera and CRPS and control human sera, total protein extracts harvested from 3w fracture mice were shown to bind differentially to mouse fracture serum and sera collected from CRPS patients (yellow ellipses). These same spots were excised from 2-d gels stained with Coomassie brilliant blue (red ellipses) and processed for LC-MS. (C) Proteins that were shown (by LC-MS) to be increased in the fracture group were analyzed by Ingenuity Pathway Analysis and plotted based on known involvement in autoimmune conditions. Darker colors indicate increased evidence for involvement. Asterisks indicate some of the targets that were chosen for further analysis.
